mercuric bromide
Mus musculus, Comparative Toxicogenomics Database, MeSH C042720

Mercuric bromide results in decreased expression of mRNA:
- Tuba1a (PMID 27015953)

Effects on cell and tissue processes:
- mercuric bromide results in increased positive regulation of cell death, in Embryonic Stem Cells, Cells, Cultured (PMID 27015953)
